RAB6-interacting Golgin
KEGG ortholog K19748
Symbol: GORAB, SCYL1BP1

[Pathways]
  p53 signaling pathway (map04115)

[Diseases]
  Geroderma osteodysplasticum (H00558)

[Functional classification]
  KEGG Orthology (KO) > Brite Hierarchies > Protein families: genetic information processing > Membrane trafficking
  Membrane trafficking > Endosome - Golgi transport > Rab GTPases and associated proteins > Rab associated proteins

[Genes in model organisms]
  Homo sapiens (human): GORAB
  Mus musculus (house mouse): Gorab
  Drosophila melanogaster (fruit fly): Gorab
  Rattus norvegicus (rat): Gorab
  Danio rerio (zebrafish): gorab

[References]
  Yan J et al. Overexpression of SCYL1-BP1 stabilizes functional p53 by suppressing MDM2-mediated ubiquitination. FEBS Lett 584:4319-24 (2010) doi:10.1016/j.febslet.2010.09.019
